A KEGG ortholog group

## Reactions catalysed
* 1-Deoxy-11beta-hydroxypentalenate + NAD+ <=> 1-Deoxy-11-oxopentalenate + NADH + H+ (R10156)

## Pathways
* Biosynthesis of various antibiotics (map00998)
* Metabolic pathways (map01100)
* Biosynthesis of secondary metabolites (map01110)

## Modules
* Pentalenolactone biosynthesis, farnesyl-PP => pentalenolactone (M00819)

## Functional classification
* Enzymes > 1. Oxidoreductases > 1.1  Acting on the CH-OH group of donors > 1.1.1  With NAD+ or NADP+ as acceptor > 1.1.1.340  this ortholog

This ortholog is 1-deoxy-11beta-hydroxypentalenate dehydrogenase.
KEGG ortholog K17747
Symbol: ptlF
EC: 1.1.1.340

## References
* You Z et al. Pentalenolactone biosynthesis: Molecular cloning and assignment of biochemical function to PtlF, a short-chain dehydrogenase from Streptomyces avermitilis, and identification of a new biosynthetic intermediate. Arch Biochem Biophys 459:233-40 (2007) doi:10.1016/j.abb.2006.11.016
